PGLYRP3: pathway-derived functional interactions
Reactome functional interaction network. Organism: Homo sapiens.

PGLYRP3 is functionally linked, without direction, to [same complex] PGLYRP4.